# yofA

Organism: Bacillus subtilis 168
Source: DBTBS 4.1

Genes
Genes Synonyms Direction Genome position Function COG ID
yofA
- 2005751..2006608

 

Operon evidence: Genome analysis; both sides are on the opposite strand
Reference:

Promoters

No Data

Terminator

Terminator sequence Absolute position Position from stop codon Free energy [kcal/mol] Downstream of
AATGAAAAGATGAAGATAGACGTGCATTAGCAGAATAAAGACGTTTGTCAGTTTTTATTTTAAAGA
              >>>>>>>>>>>>>>>      <<<<<<<<<<<<<<
2006505..2006539
-788..-754
-12.5
yofA
